LINC02147 (Homo sapiens): relations recorded in Comparative Toxicogenomics Database

LINC02147 is affected by Aflatoxin B2 alpha [PMID 30157460].